Potential mechanism underlying the role of PDE4 inhibitors in neuroplasticity after stroke
Targeting phosphodiesterase 4 as a potential therapeutic strategy for enhancing neuroplasticity following ischemic stroke. Haitao Wang, et al. Int J Biol Sci. 2018;14(12):1745-1754. PMC6216030, F3

The potential mechanism underlying the role of PDE4 inhibitors in neuroplasticity after stroke. Under the condition of ischemic stroke, the expression and activity of PDE4 are extensively increased in neural cells, which subsequently lead to decreased level of cAMP and the inhibition of PKA/CREB and Epac/ERK1/2 signaling pathways. cAMP/PKA/CREB pathway plays a critical role in promoting the expression of BDNF, which is a potent factor triggering neuroplasticity. Activation of Epac/ERK1/2 and cAMP/PKA/CREB pathways inhibits the expression of pro-inflammtory factors, such as IL-1β, which are viewed as negative factors delaying the process of neuroplasticity, especially at the early stage of stroke. PDE4 inhibition is supposed to enhance neuroplasticity through increasing the levels of cAMP and BDNF, and decreasing the expression of pro-inflammatory factors.

Text mining of the figure suggests these Homo sapiens genes: PDE4A, PDE4B, PDE4C, PDE4D, RAPGEF3, RAPGEF4, PRKAR1A, PRKAR1B, PRKAR2A, PRKAR2B, PRKACA, PRKACB, PRKACG, MAPK3, MAPK1, CREB1, CREB3, CREB5, CREB3L1, CREB3L2, CREB3L3, CREB3L4, CREM, ATF1, ATF2, BDNF, BDNF-AS, IL1B
